Pathway: L-proline biosynthesis
Organism: Streptococcus pyogenes serotype M1

Class: Amino-acid biosynthesis

Sub-pathway: L-glutamate 5-semialdehyde from L-glutamate
Step 1 of 2: Glutamate 5-kinase, gene proB (SPy_1672), UniProt Q99YJ7, EC 2.7.2.11
  L-glutamate + ATP = L-glutamyl 5-phosphate + ADP [RHEA:14877]
  Location: Cytoplasm
  Evidence for the pathway: by sequence model
Step 2 of 2: Gamma-glutamyl phosphate reductase, gene proA (SPy_1670), UniProt Q99YJ8, EC 1.2.1.41
  L-glutamate 5-semialdehyde + phosphate + NADP(+) = L-glutamyl 5-phosphate + NADPH + H(+) [RHEA:19541]
  Location: Cytoplasm
  Evidence for the pathway: by sequence model
